Organism: Arabidopsis thaliana
EC: 2.6.1.83

Reactions catalysed:
(S)-2,3,4,5-tetrahydrodipicolinate + Hydrogen Ion + Water + L-Glutamic acid => Oxoglutaric acid + Diaminopimelic acid

Function:
Required for lysine biosynthesis. Catalyzes the direct conversion of tetrahydrodipicolinate to LL-diaminopimelate, a reaction that requires three enzymes in E.coli. Not active with meso-diaminopimelate, lysine or ornithine as substrates.

Enzyme or complex: LL-diaminopimelate aminotransferase, chloroplastic (DAP, UniProt Q93ZN9)